Organism: Rattus norvegicus
Source: iPTMnet
Note: the organism is that of the substrates

Substrates (phosphorylation sites) (2):
- Dlc1 (DLC1 Rho GTPase activating protein): S330 (SIGNOR); PMID 16338927
- Acly (ATP citrate lyase): S454 (SIGNOR); PMID 12107176

Enzyme: Akt1
